dme-miR-278-3p
Drosophila melanogaster, miRTarBase

Content: experimentally tested microRNA to target interactions; genes are those of the organism named

Repressed targets with strong evidence (1):
- ex (expanded): Luciferase reporter assay; GFP reporter assay, Luciferase reporter assay, qRT-PCR; PMID 20216554, 16481470

Tested and not found to be a functional target (1):
- tup (tailup): Luciferase reporter assay; PMID 15738385
